Pathway figure: Neuroprotection by canagliflozin in a Huntington’s disease model: role of HIF-1A and PI3K/AKT signaling
Paper: PMC13086672
